A KEGG ortholog group

Pathways
Ras signaling pathway (map04014)
Mitophagy - animal (map04137)
Endocytosis (map04144)
Phagosome (map04145)
Efferocytosis (map04148)
Vasopressin-regulated water reabsorption (map04962)
Salmonella infection (map05132)
Amoebiasis (map05146)
Tuberculosis (map05152)

Functional classification
KEGG Orthology (KO) > Brite Hierarchies > Protein families: genetic information processing > Membrane trafficking
KEGG Orthology (KO) > Brite Hierarchies > Protein families: signaling and cellular processes > Exosome
KEGG Orthology (KO) > Brite Hierarchies > Protein families: signaling and cellular processes > GTP-binding proteins
Membrane trafficking > Endocytosis > Rab GTPases and associated proteins > Rab GTPases
Membrane trafficking > Endosome - Lysosome transport > Rab GTPases and associated proteins > Rab GTPases
Exosome > Exosomal proteins > Exosomal proteins of haemopoietic cells  (B-cell, T-cell, DC-cell, reticulocyte, and mast cell)
Exosome > Exosomal proteins > Exosomal proteins of other body fluids (saliva and urine)
Exosome > Exosomal proteins > Exosomal proteins of colorectal cancer cells
Exosome > Exosomal proteins > Exosomal proteins of melanoma cells
GTP-binding proteins > Small (monomeric) G-proteins > Rab Family > Rab5/17/22/31 [OT]

Name of this ortholog: Ras-related protein Rab-5B
KEGG ortholog K07888
Symbol: RAB5B

Genes in model organisms
Homo sapiens (human): RAB5B
Mus musculus (house mouse): Rab5b
Drosophila melanogaster (fruit fly): Rab5
Caenorhabditis elegans (nematode): rab-5
Saccharomyces cerevisiae (budding yeast): YPT52
Rattus norvegicus (rat): Rab5b
Danio rerio (zebrafish): rab5b
Schizosaccharomyces pombe (fission yeast): ypt5

References
Hirota Y et al. A role for Rab5 activity in the biogenesis of endosomal and lysosomal compartments. Biochem Biophys Res Commun 364:40-7 (2007) doi:10.1016/j.bbrc.2007.09.089
Liu Y et al. Non-SCF-type F-box protein Roy1/Ymr258c interacts with a Rab5-like GTPase Ypt52 and inhibits Ypt52 function. Mol Biol Cell 22:1575-84 (2011) doi:10.1091/mbc.E10-08-0716
